Proposed working model of RGS proteins in the regulation of the Ca2+ oscillation-NFATc1 signal pathway for osteoclast (OC) differentiation
Alveolar Bone Loss: Mechanisms, Potential Therapeutic Targets, and Interventions. G. Intini, et al. Adv Dent Res. 2014 May;26(1):38-46. PMC6636231, F2

A proposed working model of RGS proteins in the regulation of the Ca2+ oscillation-NFATc1 signal pathway for osteoclast (OC) differentiation. We propose that RGS10 and RGS12 play different functions in the regulation of Ca2+ oscillations and OC differentiation. RGS10 competitively binds with Ca2+/CaM and phosphatidylinositol (3,4,5)-triphosphate (PIP3) in a Ca2+-dependent manner to internally regulate calcium release from the ER; conversely, RGS12 might interact with Ca2+ channels and CaR at the cell membrane to regulate calcium influx during OC differentiation (Yang and Li, 2007a). Thus, RGS10 and RGS12 respectively regulate periodic Ca2+ influx and the ER internal release of Ca2+ and contribute to the generation and maintenance of Ca2+ oscillations and OC differentiation. RGS, regulator of G protein signaling; OC, osteoclast; CaM, calmodulin; PIP3, phosphatidylinositol (3,4,5)-triphosphate; ER, endoplasmic reticulum; CaR, calcium-sensing receptor.

Possible Homo sapiens genes, matched automatically to the figure's text: SIRPB1, OSCAR, RGS12, RGS10, NFATC1, 100187907
